CPNE9 (Homo sapiens): relations recorded in Comparative Toxicogenomics Database
This database curates links between chemicals and genes. Its gene-to-gene pairs are inferred by rule, often only because both genes are linked to the same chemical, so the cited papers may not show a direct effect.

CPNE9 is affected by CGP 52608 [PMID 28238834]; N(alpha)-methyl-L-tryptophan [PMID 31054353]; N-methyl-4-phenylpyridinium [PMID 24810058]; S-(1,2-dichlorovinyl)-L-cysteine [PMID 35811015]; aflatoxin B1 [PMID 27153756]; benzo[a]pyrene [PMID 27901495]; clorgyline [PMID 19691856]; ethylparaben [PMID 37690743]; lipopolysaccharide [PMID 35811015]; malathion [PMID 37047231]; valproic acid [PMID 29154799].
CPNE9 is in a complex with RORA.